ADAM 17 and Epithelial-to-Mesenchymal Transition: The Evolving Story and Its Link to Fibrosis and Cancer
ADAM 17 and Epithelial-to-Mesenchymal Transition: The Evolving Story and Its Link to Fibrosis and Cancer. Margherita Sisto, et al. J Clin Med. 2021 Aug;10(15):3373. PMC8347979, F5

ADAM17 promotes idiopathic pulmonary fibrosis via EMT activation. Representative scheme illustrating the results of TGF-β-induced CTGF expression mediated via the ERK/ADAM17/RSK1/C/EBPβ pathway in human lung epithelial cells. TGF-β activates the ERK/ADAM17/RSK1/C/EBPβ signalling pathway, which finally leads to CTGF expression, promoting EMT in human lung epithelial cells.

Text mining of the figure suggests these Homo sapiens genes: ACE2, ADAM17, TGFB1, TGFB2, TGFB3, ITK, SLC22A3, CCN2, EPHB2, MAPK1, MAPK3, RPS6KA1, CEBPB
